A KEGG ortholog group

Name of this ortholog: COMPASS component SDC1
KEGG ortholog K14968
Symbol: CPS25, SDC1

## Genes in model organisms
Saccharomyces cerevisiae (budding yeast): SDC1
Schizosaccharomyces pombe (fission yeast): sdc1
